RHEA:39499: (3R)-hydroxy-(13Z,16Z,19Z,22Z,25Z)-octacosapentaenoyl-CoA = (2E,13Z,16Z,19Z,22Z,25Z)-octacosahexaenoyl-CoA + H2O

Participants:
- (3R)-hydroxy-(13Z,16Z,19Z,22Z,25Z)-octacosapentaenoyl-CoA [(3R,13Z,16Z,19Z,22Z,25Z)-3-hydroxyoctacosapentaenoyl-CoA(4−)]: CHEBI:76468; formula C49H76N7O18P3S, charge -4; SMILES CC/C=C\C/C=C\C/C=C\C/C=C\C/C=C\CCCCCCCCC[C@@H](O)CC(=O)SCCNC(=O)CCNC(=O)[C@H](O)C(C)(C)COP(=O)([O-])OP(=O)([O-])OC[C@H]1O[C@@H](n2cnc3c(N)ncnc32)[C@H](O)[C@@H]1OP(=O)([O-])[O-]
- (2E,13Z,16Z,19Z,22Z,25Z)-octacosahexaenoyl-CoA [(2E,13Z,16Z,19Z,22Z,25Z)-octacosahexaenoyl-CoA(4−)]: CHEBI:76469; formula C49H74N7O17P3S, charge -4; SMILES CC/C=C\C/C=C\C/C=C\C/C=C\C/C=C\CCCCCCCCC/C=C/C(=O)SCCNC(=O)CCNC(=O)[C@H](O)C(C)(C)COP(=O)([O-])OP(=O)([O-])OC[C@H]1O[C@@H](n2cnc3c(N)ncnc32)[C@H](O)[C@@H]1OP(=O)([O-])[O-]
- H2O [water]: CHEBI:15377; formula H2O, charge 0; SMILES O
Reaction SMILES (left to right): CC/C=C\C/C=C\C/C=C\C/C=C\C/C=C\CCCCCCCCC[C@@H](O)CC(=O)SCCNC(=O)CCNC(=O)[C@H](O)C(C)(C)COP(=O)([O-])OP(=O)([O-])OC[C@H]1O[C@@H](N2C=NC3=C2N=CN=C3N)[C@H](O)[C@@H]1OP(=O)([O-])[O-]>>CC/C=C\C/C=C\C/C=C\C/C=C\C/C=C\CCCCCCCCC/C=C/C(=O)SCCNC(=O)CCNC(=O)[C@H](O)C(C)(C)COP(=O)([O-])OP(=O)([O-])OC[C@H]1O[C@@H](N2C=NC3=C2N=CN=C3N)[C@H](O)[C@@H]1OP(=O)([O-])[O-].[H]O[H]
Status: approved, chemically balanced.
Gene Ontology function: GO:0080023 (2E)-enoyl-CoA hydratase activity
Specific form of: a (3R)-3-hydroxyacyl-CoA = a (2E)-enoyl-CoA + H2O (RHEA:26526)

Literature: PMID:18554506
